MNXR168261: beta-amyrin 28-monooxygenase

Reaction: beta-amyrin + 3 reduced [NADPH--hemoprotein reductase] + 3 O2 = 3 oxidized [NADPH--hemoprotein reductase] + oleanolate + 4 H2O
Not balanced or not checked.
EC numbers: 1.14.14.126 (beta-amyrin 28-monooxygenase)

The same reaction in each source database:
- Rhea 43068: beta-amyrin + 3 reduced [NADPH--hemoprotein reductase] + 3 O2 = oleanolate + 3 oxidized [NADPH--hemoprotein reductase] + 4 H2O + 4 H(+)
